One subsystem of iAM_Pc455, a genome-scale metabolic model of Plasmodium cynomolgi strain B: 1 reaction and 1 gene.
The model file names no subsystems; reactions are grouped by the subsystem or pathway that their identifiers have in BiGG, VMH, KEGG or MetaCyc, so a group may be only a fragment of its pathway.

1. 2-C-methyl-D-erythritol 4-phosphate cytidylyltransferase, EC 2.7.7.60
   2-C-methyl-D-erythritol 4-phosphate + CTP + H+ → 4-(cytidine 5'-diphospho)-2-C-methyl-D-erythritol + Diphosphate  (chloroplast)
   Genes: PCYB_021710

Subsystem: Biosynthesis of steroids: Terpenoid backbone synthesis